Parnaparin sodium (JP18)
KEGG drug D04977
Also called: Lowhepa (TN)

Efficacy:
* Anticoagulant, Antithrombin III activator

Targets:
* SERPINC1 (AT3)

Pathways of the targets:
* Complement and coagulation cascades (hsa04610)

Class:
* Blood modifier agent
* DG01950  Antithrombotic agent
* DG01709  Heparin anticoagulant

Classification:
* Anatomical Therapeutic Chemical (ATC) classification > B BLOOD AND BLOOD FORMING ORGANS > B01 ANTITHROMBOTIC AGENTS > B01A ANTITHROMBOTIC AGENTS > B01AB Heparin group > B01AB07 Parnaparin
* Therapeutic category of drugs in Japan > 3  Agents affecting metabolism > 33  Blood and body fluid agents > 333  Anticoagulants > 3334  Heparins
* Drug groups > Blood modifier agent > DG01950  Antithrombotic agent > DG01709  Heparin anticoagulant > DG00150  Heparin
* Target-based classification of drugs > Peptidases and inhibitors > Peptidase inhibitors > Serpin family > SERPINC1 (AT3)
* Drugs listed in the Japanese Pharmacopoeia > Chemicals

Comment:
* Low molecular weight heparin (LMWH)
* Therapeutic category: 3334
* ATC code: B01AB07
* Chemical structure group: DG00150
* Product (DG00150): D02112<JP/US> D04427<JP> D03674<JP/US> D04977<JP> D03353<JP/US>

Cross-references:
* CAS: 9041-08-1
* PubChem: 17398241
* NIKKAJI: J209.198D
